XYLT1: pathway-derived functional interactions
Reactome functional interaction network. Organism: Homo sapiens.

- XYLT1 acts on [catalysis] AGRN, BCAN, BGN, CSPG4, CSPG5, DCN, GPC1, GPC2, GPC3, GPC4, GPC5, GPC6, HSPG2, NCAN, SDC1, SDC2, SDC3, SDC4, VCAN.